Diagrammatic presentation to express the combined effect of 1-methyl-D-tryptophan and oxaliplatin on immune response in pancreatic ductal adenocarcinoma
Emerging Prospects for Nanoparticle-Enabled Cancer Immunotherapy. Manal Ali Buabeid, et al. J Immunol Res. 2020;2020:9624532. PMC7199570, F6

Diagrammatic presentation to express the combined effect of 1-methyl-D-tryptophan and oxaliplatin on immune response in pancreatic ductal adenocarcinoma. A vehicle was prepared for the codelivery of two chemotherapeutics, i.e., 1-methyl-D-tryptophan and oxaliplatin. 1-Methyl-D-tryptophan plays a role in causing immunogenic cell death via expression of calreticulin and release of ATP and HMGB-1 (high-mobility group box 1), while the interference of oxaliplatin with the indoleamine 2,3-dioxygenase 1 pathway is reported. After receiving adjuvant stimuli and uptaking the dying tumor cells, dendrite cells undergo a maturation process along with crosspresentation of tumor antigens. Afterward, primary and metastasized cancer cells are killed by CD+ T cells through granulysin and perforin. This codelivery system influences the indoleamine 2,3-dioxygenase 1 pathway, interferes Treg development, and controls other immunomodulatory activities, resulting in the strengthening of the apoptotic effect by the immune system. The immunogenic cell death pathway involves the activation memory T cells and helper cells which helps in the prevention of disease recurrence.
